Caption: Multiple therapeutic impacts of CTRP9 under IRI. (A) anti‐apoptotic signalling pathway of CTRP9 mediated by AdipoR‐1‐dependent and autocrine manners. AMPK and S1P are two critical regulators of the CTRP9‐related signalling pathway to exert cardioprotective and anti‐apoptotic effects. (B) CTRP9 also represents an autophagy modulatory effect under different stress conditions, for example short and long‐term IRI. (C) anti‐inflammatory effect of CTRP9 by targeting pro‐inflammatory cytokines, NADPH oxidase subtypes and immune cells
Paper: Putative therapeutic impacts of cardiac CTRP9 in ischaemia/reperfusion injury. Seyyed‐Reza Sadat‐Ebrahimi, et al. J Cell Mol Med. 2022 Jun;26(11):3120-3132. PMC9170823, F3
Pathway figure: Putative therapeutic impacts of cardiac CTRP9 in ischaemia/reperfusion injury
